OptFlux repository model iCyp752: Glycerolipid metabolism
Organism: an organism that the file does not name
3 reactions and 3 genes.
The model file names no subsystems; reactions are grouped by the subsystem or pathway that their identifiers have in BiGG, VMH, KEGG or MetaCyc, so a group may be only a fragment of its pathway.

- ATP + Glycerol => ADP + Glycerol-3-phosphate in the cytosol. ATP:glycerol 3-phosphotransferase (EC 2.7.1.30), encoded by PCC8801_1188.
- NAD + Glycerol <=> NADH + H+ + Glycerone in the cytosol. Glycerol:NAD+ oxidoreductase (EC 1.1.1.6), encoded by PCC8801_0088.
- H2O + NAD + D-Glyceraldehyde => NADH + 2 H+ + Glycerate in the cytosol. D-Glyceraldehyde:NAD+ oxidoreductase (EC 1.2.1.3), encoded by PCC8801_1527.

Genes: PCC8801_1188, PCC8801_0088, PCC8801_1527